SynGO synapse annotation of Braf
Organism: Rattus norvegicus
Type: Gene Ontology causal activity model
Rationale: electron microscopy showed B-raf (BRAF) was enriched in dendritic spines of rat hippocampus and neocortex. Subsynaptically, it was observed in the PSD, spine apparatus and throughout the dendritic spine.. Experimental description: "Four male Wistar rats (130 g) were anesthetized with pentobarbital (40 mg/kg) and ..." to confirm authors targeted the B-raf protein we annotated; "Our immunoblotting experiments revealed a 95 kDa molecule, which we tentatively identified as the B-raf protein. This 95 kDa form is also predominant in mouse kidney (Kolch et al., unpublished data), and is presumably the product of an alternate-sized B-raf transcript" "Specificity of the antiserum was tested with Western blotting."

Annotated activities:
1. activity of Braf [electron microscopy, immunodetection assay: PMID 1884206]
   occurs in: postsynapse (part of hippocampal formation) [PMID 1884206]
2. activity of Braf [electron microscopy, immunodetection assay: PMID 1884206]
   occurs in: postsynapse (part of neocortex) [PMID 1884206]

Gene products: Braf